Cysteine and methionine metabolism
Source: KEGG, through Pathway Commons. Organism: Homo sapiens.
Linked maps: Aminoacyl-tRNA biosynthesis; Glutathione metabolism; Glycine, serine and threonine metabolism; Pantothenate and CoA biosynthesis; Propanoate metabolism; Taurine and hypotaurine metabolism
Pathway Commons derived these pairs by rule from the database's reactions. Any PMIDs belong to those reactions, and may not test the pair.

Relations between its molecules:
AMD1 catalyses a step that precedes the step catalysed by BHMT, MAT2B; SRM [PMID 2069720, 2460457, 8343131, 10029540, 11583147].
BHMT catalyses a step that precedes the step catalysed by AMD1, CBS, MTR, TAT; MAT2B [PMID 8798461, 9175157, 9281325, 10514445, 10644686, 12163696 and 1 more].
CBS catalyses a step that precedes the step catalysed by BHMT, GOT2, MTR; CTH [PMID 681363, 6456763, 10052942, 10212249, 11524006, 19261609 and 1 more]; SDS [PMID 18342636, 19531479].
CTH catalyses a step that precedes the step catalysed by GOT2, TAT; LDHAL6A [PMID 10108, 21765, 6461656, 10727430, 15189131, 19261609 and 1 more].
GOT2 catalyses a step that precedes the step catalysed by LDHAL6A; TAT [PMID 754189, 1973834, 3346220, 6930651, 15189131, 15849464].
MAT2B catalyses a step that precedes the step catalysed by AMD1 [PMID 2460457, 9175157, 10029540, 10514445, 10644686, 11583147 and 1 more]; BHMT, TAT; MTR [PMID 9175157, 10444342, 10484769, 10514445, 10644686, 10978155 and 5 more].
MTR catalyses a step that precedes the step catalysed by BHMT, CBS, TAT; MAT2B [PMID 2407589, 8968736, 8968737, 9013615, 9175157, 10514445 and 3 more].
SRM catalyses a step that precedes the step catalysed by AMD1.
TAT catalyses a step that precedes the step catalysed by BHMT, MAT2B, MTR; GOT2 [PMID 754189, 1973834, 3346220, 6930651, 15189131, 15849464].
S-Adenosyl-L-methionine is consumed under control of AMD1, MAT2B.
L-Tetrahydro-folic acid is consumed under control of BHMT, MTR.
Each of S-methyl-5-thio-alpha-D-ribose 1-phosphate, S-methyl-5-thio-D-ribulose 1-phosphate is consumed under control of MRI1.
S-adenosylmethioninamine is consumed under control of AMD1, SRM.
5-methyltetrahydrofolic acid is consumed under control of BHMT; MTR [PMID 8968736, 9013615].
Each of L-glutamic acid, 2-oxoglutaric acid is consumed under control of GOT2, TAT.
3-mercaptopyruvic acid is consumed under control of GOT2, LDHAL6A.
Each of L-cystine, alpha-amino acid is consumed under control of CTH.
Each of spermidine, putrescine, 5'-S-methyl-5'-thioadenosine is consumed under control of SRM.
L-methionine is consumed under control of BHMT, MAT2B, MTR, TAT.
Each of 3-sulfopyruvic acid, glutamic acid, cysteic acid is consumed under control of GOT2.
L-serine is consumed under control of CBS; SDS [PMID 2674117].
L-cystathionine is consumed under control of CBS; CTH [PMID 10212249, 10727430, 15189131, 19261609].
L-cysteine is consumed under control of GOT2 [PMID 754189, 15189131].
L-homocysteine is consumed under control of BHMT [PMID 9281325]; CBS; MTR [PMID 8968736, 9013615].
4-methylthio-2-oxobutanoic acid is consumed under control of TAT.
5-(methylsulfanyl)-2,3-dioxopentyl phosphate is consumed under control of ENOPH1.
S-Adenosyl-L-methionine is used to produce ATP, L-methionine, S-adenosylmethioninamine.
L-Tetrahydro-folic acid is used to produce 5-methyltetrahydrofolic acid, L-homocysteine.
S-methyl-5-thio-alpha-D-ribose 1-phosphate is used to produce S-methyl-5-thio-D-ribulose 1-phosphate.
S-adenosylmethioninamine is used to produce 5'-S-methyl-5'-thioadenosine, S-Adenosyl-L-methionine, spermidine.
5-methyltetrahydrofolic acid is used to produce L-Tetrahydro-folic acid; L-methionine [PMID 8968736, 9013615].
L-glutamic acid is used to produce 2-oxoglutaric acid, L-methionine, cysteic acid.
3-mercaptopyruvic acid is used to produce 2-oxoglutaric acid, 3-Mercapto-lactic acid, L-cysteine.
L-cystine is used to produce ammonia, pyruvic acid; 3-disulfanyl-L-alanine [PMID 15189131].
spermidine is used to produce S-adenosylmethioninamine; putrescine [PMID 8584670, 12398765, 18480266].
L-methionine is used to produce 4-methylthio-2-oxobutanoic acid, 5-methyltetrahydrofolic acid, L-glutamic acid, L-homocysteine, S-Adenosyl-L-methionine.
3-sulfopyruvic acid is used to produce 2-oxoglutaric acid, cysteic acid.
L-serine is used to produce 2-aminoacrylic acid [PMID 2674117]; L-cystathionine [PMID 681363, 9790750].
putrescine is used to produce 5'-S-methyl-5'-thioadenosine, spermidine.
L-cystathionine is used to produce 2-oxobutanoic acid, ammonia [PMID 10212249, 19261609]; L-homocysteine, L-serine; L-cysteine [PMID 10727430, 15189131].
5'-S-methyl-5'-thioadenosine is used to produce S-adenosylmethioninamine, putrescine.
L-cysteine is used to produce 3-mercaptopyruvic acid, glutamic acid.
L-homocysteine is used to produce L-Tetrahydro-folic acid; L-methionine [PMID 8968736, 9013615, 9281325]; L-cystathionine [PMID 681363, 9790750].
glutamic acid is used to produce 2-oxoglutaric acid, L-cysteine.
cysteic acid is used to produce 3-sulfopyruvic acid, L-glutamic acid.
S-methyl-5-thio-D-ribulose 1-phosphate is used to produce S-methyl-5-thio-alpha-D-ribose 1-phosphate.
2-oxoglutaric acid is used to produce 3-mercaptopyruvic acid, 3-sulfopyruvic acid, 4-methylthio-2-oxobutanoic acid, L-glutamic acid, glutamic acid.
4-methylthio-2-oxobutanoic acid is used to produce 2-oxoglutaric acid, L-methionine.
alpha-amino acid is used to produce 2-oxobutanoic acid, L-cysteine, ammonia.
5-(methylsulfanyl)-2,3-dioxopentyl phosphate is used to produce 1,2-dihydroxy-5-(methylthio)pent-1-en-3-one.
AMD1 controls production of S-Adenosyl-L-methionine, S-adenosylmethioninamine.
BHMT controls production of 5-methyltetrahydrofolic acid, L-Tetrahydro-folic acid, L-homocysteine; L-methionine [PMID 9281325].
CBS controls production of L-homocysteine, L-serine; L-cystathionine [PMID 10052942, 11524006].
CTH controls production of ammonia [PMID 6456763, 10212249, 11578145, 16037612, 16444005, 17451884 and 2 more]; L-cysteine [PMID 10727430, 15189131]; 3-disulfanyl-L-alanine, pyruvic acid; 2-oxobutanoic acid [PMID 6456763, 10212249, 11578145, 16037612, 16444005, 19261609].
ENOPH1 controls production of 1,2-dihydroxy-5-(methylthio)pent-1-en-3-one.
GOT2 controls production of 2-oxoglutaric acid, 3-sulfopyruvic acid, L-glutamic acid, cysteic acid, glutamic acid; 3-mercaptopyruvic acid [PMID 754189, 9537447, 20191298, 21527544]; L-cysteine [PMID 754189, 15189131].
LDHAL6A controls production of 3-Mercapto-lactic acid [PMID 7054184].
MAT2B controls production of L-methionine, S-Adenosyl-L-methionine.
MRI1 controls production of S-methyl-5-thio-D-ribulose 1-phosphate, S-methyl-5-thio-alpha-D-ribose 1-phosphate.
MTR controls production of 5-methyltetrahydrofolic acid, L-Tetrahydro-folic acid, L-homocysteine; L-methionine [PMID 8968736, 9013615].
SDS controls production of 2-aminoacrylic acid [PMID 2674117].
SRM controls production of S-adenosylmethioninamine, putrescine, spermidine; 5'-S-methyl-5'-thioadenosine [PMID 2069720, 2730590, 8343131].
TAT controls production of 2-oxoglutaric acid, 4-methylthio-2-oxobutanoic acid, L-glutamic acid, L-methionine.
S-Adenosyl-L-methionine reacts with diphosphoric acid, phosphoric acid.
L-Tetrahydro-folic acid reacts with L-methionine.
S-adenosylmethioninamine reacts with carbon dioxide, putrescine.
5-methyltetrahydrofolic acid reacts with L-homocysteine [PMID 8968736, 9013615].
L-glutamic acid reacts with 3-sulfopyruvic acid, 4-methylthio-2-oxobutanoic acid.
3-mercaptopyruvic acid reacts with glutamic acid.
spermidine reacts with 5'-S-methyl-5'-thioadenosine.
Each of L-methionine, L-cysteine, cysteic acid reacts with 2-oxoglutaric acid.
L-serine reacts with L-homocysteine [PMID 681363, 9790750].
L-cystathionine reacts with alpha-amino acid.

Genes (13): AMD1, BHMT, CBS, CTH, ENOPH1, GOT2, LDHAL6A, MAT2B, MRI1, MTR, SDS, SRM, TAT
Small molecules (35): 1,2-dihydroxy-5-(methylthio)pent-1-en-3-one; 2-aminoacrylic acid; 2-oxobutanoic acid; 2-oxoglutaric acid; 3-Mercapto-lactic acid; 3-disulfanyl-L-alanine; 3-mercaptopyruvic acid; 3-sulfopyruvic acid; 4-methylthio-2-oxobutanoic acid; 5'-S-methyl-5'-thioadenosine; 5-(methylsulfanyl)-2,3-dioxopentyl phosphate; 5-methyltetrahydrofolic acid; ATP; L-Tetrahydro-folic acid; L-cystathionine; L-cysteine; L-cystine; L-glutamic acid; L-homocysteine; L-methionine; L-serine; S-Adenosyl-L-methionine; S-adenosylmethioninamine; S-methyl-5-thio-D-ribulose 1-phosphate; S-methyl-5-thio-alpha-D-ribose 1-phosphate; alpha-amino acid; ammonia; carbon dioxide; cysteic acid; diphosphoric acid; glutamic acid; phosphoric acid; putrescine; pyruvic acid; spermidine